4-amino-4-deoxy-alpha-L-arabinose undecaprenyl phosphate biosynthesis in Salmonella typhi

Class: Glycolipid biosynthesis

Sub-pathway: 4-amino-4-deoxy-alpha-L-arabinose undecaprenyl phosphate from UDP-4-deoxy-4-formamido-beta-L-arabinose and undecaprenyl phosphate
Step 1 of 2: Undecaprenyl-phosphate 4-deoxy-4-formamido-L-arabinose transferase, gene arnC (STY2528), UniProt Q8Z541, EC 2.4.2.53
  UDP-4-deoxy-4-formamido-beta-L-arabinose + di-trans,octa-cis-undecaprenyl phosphate = 4-deoxy-4-formamido-alpha-L-arabinopyranosyl di-trans,octa-cis-undecaprenyl phosphate + UDP [RHEA:27722]
  Location: Cell inner membrane; Multi-pass membrane protein
  Evidence for the pathway: by sequence model
Step 2 of 2: Probable 4-deoxy-4-formamido-L-arabinose-phosphoundecaprenol deformylase ArnD, gene arnD (STY2530), UniProt Q8Z539, EC 3.5.1.n3
  4-deoxy-4-formamido-alpha-L-arabinopyranosyl di-trans,octa-cis-undecaprenyl phosphate + H2O = 4-amino-4-deoxy-alpha-L-arabinopyranosyl di-trans,octa-cis-undecaprenyl phosphate + formate [RHEA:27734]
  Function: Catalyzes the deformylation of 4-deoxy-4-formamido-L-arabinose-phosphoundecaprenol to 4-amino-4-deoxy-L-arabinose-phosphoundecaprenol. The modified arabinose is attached to lipid A and is required for resistance to polymyxin and cationic antimicrobial peptides.
  Evidence for the pathway: by sequence model
